Pathway: riboflavin biosynthesis
Organism: Geobacter sp. (strain M21)

Class: Cofactor biosynthesis

Sub-pathway: riboflavin from 2-hydroxy-3-oxobutyl phosphate and 5-amino-6-(D-ribitylamino)uracil
Step 1 of 2: 6,7-dimethyl-8-ribityllumazine synthase, gene ribH (GM21_1229), UniProt C6E3M5, EC 2.5.1.78
  (2S)-2-hydroxy-3-oxobutyl phosphate + 5-amino-6-(D-ribitylamino)uracil = 6,7-dimethyl-8-(1-D-ribityl)lumazine + phosphate + 2 H2O + H(+) [RHEA:26152]
  Function: Catalyzes the formation of 6,7-dimethyl-8-ribityllumazine by condensation of 5-amino-6-(D-ribitylamino)uracil with 3,4-dihydroxy-2-butanone 4-phosphate. This is the penultimate step in the biosynthesis of riboflavin.
  Evidence for the pathway: by sequence model
